Pathway figure: Proposed models for the regulation of -responsive pathways by JAMs and MYC2
Paper: Basic Helix-Loop-Helix Transcription Factors JASMONATE-ASSOCIATED MYC2-LIKE1 (JAM1), JAM2, and JAM3 Are Negative Regulators of Jasmonate Responses in Arabidopsis. Yuko Sasaki-Sekimoto, et al. Plant Physiol. 2013 Sep;163(1):291-304. PMC3762649, F8

Caption: Proposed models for the regulation of -responsive pathways by JAMs and MYC2. A, After wounding, synthesized activates jasmonate signaling. JAMs and MYC2 antagonistically regulated the jasmonate metabolic pathway in wounded leaves. It should be noted that effects on the expression of jasmonate biosynthetic and catabolic genes are shown, but those do not correlate with oxylipin levels. B, model of JAM-regulated transcription factors and metabolic enzymes during responses. After the recognition of by the COI1-JAZ complex, MYC2 is activated and regulates other transcription factors. JAMs also are targets of MYC2 and function in jasmonate signaling. JAMs negatively regulate the targets of MYC2. Note that the arrows show transcriptional regulation except for the arrows pointing to “root growth inhibition.” Pink arrows and squares represent positive effects shown experimentally in this paper. Pale blue arrows and squares represent negative effects shown experimentally in this paper. Black thin arrows represent metabolic reactions. Dark gray arrows are drawn based on previous reports. White arrows represent the feedback regulation by transcription factors. Note that the negative effect of JAMs on ORA59 expression was observed in the myc2 background. For abbreviations, see .
